eda (ZFIN:ZDB-GENE-050107-6)
Organism: Danio rerio
Type: Gene Ontology causal activity model

Annotated activities:
- eda acts causally upstream of or within bone development [mutant phenotype: PMID 18833299]
- eda acts causally upstream of or within odontogenesis [mutant phenotype: PMID 24821783]